Ligand: ritonavir
Type: synthetic organic, approved drug

Targets:
- CYP3A4 [CYP3A4] (inhibitor, inhibition; pKi 7.0; human; PMID 18285471)
- CYP3A5 [CYP3A5] (inhibitor, inhibition; pKi 6.9; human; PMID 16248836)
- TAS2R14 [TAS2R14] (agonist; human; PMID 37625013)
- TAS2R1 [TAS2R1] (agonist; human; PMID 37625013)
- TAS2R8 [TAS2R8] (agonist; human; PMID 37625013)
- UDP glucuronosyltransferase family 1 member A1 [UGT1A1] (inhibitor, inhibition, non-selective; pIC50 5.8; human; Both inhibitor and substrate; PMID 21030469)